UxuR - Bacillales
Bacillales, RegPrecise 3

Biological process: Glucuronate utilization
Effector: Aldotetraouronic acid
Regulator family: GntR/Others
Regulator type: Transcription factor
Regulation mode: repressor
Genomes: Bacillus clausii KSM-K16 (8 genes); Bacillus halodurans C-125 (6 genes); Bacillus licheniformis DSM 13 (6 genes); Paenibacillus sp. JDR-2 (3 genes)
Most common sites: CTACCACACTTGTATGGTAG, CTACCATATTTGTATGGTAG, CTACCATACTAGTATAAGTA, CTACCATACTAGTATGATTA, TATGTATACTAGTATGGTTA, CAGCCATACTTGTATGGTAG

Regulated gene orthologs, most conserved first:
- uxuA (Mannonate dehydratase (EC 4.2.1.8)): 4 of 4 genomes (ABC0631, BH1063, BLi01356, Pjdr2_0333)
- uxuB (D-mannonate oxidoreductase (EC 1.1.1.57)): 4 of 4 genomes (ABC0632, BH1067, BLi01357, Pjdr2_0334)
- uxuR (Transcriptional regulator of glucuronate utilization, GntR family): 3 of 4 genomes (ABC0604, BLi01354, Pjdr2_0332)
- uxmD (Predicted mannuronate dehydrogenase (EC 1.1.1.131)): 2 of 4 genomes (ABC0630, BLi01355)
- uxuR2 (Transcriptional regulator of glucuronate utilization, GntR family): 1 of 4 genomes (ABC4047)
- uxuP2 (Predicted glucuronate TRAP-type transporter, periplasmic component): 1 of 4 genomes (ABC4046)
- uxuQ2 (Predicted glucuronate TRAP-type transporter, small permease component): 1 of 4 genomes (ABC4045)
- uxuM2 (Predicted glucuronate TRAP-type transporter, large permease component): 1 of 4 genomes (ABC4044)
- BH1064 (Putative aldotetraouronic acid ABC transporter, substrate-binding protein): 1 of 4 genomes (BH1064)
- BH1065 (Putative aldotetraouronic acid ABC transporter, permease component): 1 of 4 genomes (BH1065)
- BH1066 (Putative aldotetraouronic acid ABC transporter, permease component): 1 of 4 genomes (BH1066)
- xynB (Beta-xylosidase): 1 of 4 genomes (BH1068)
- yjmD2 (Oxidoreductase, zinc-binding dehydrogenase family (EC 1.1.1.-)): 1 of 4 genomes (BLi01358)
- exuT (Hexuronate transporter): 1 of 4 genomes (BLi01359)
